Wrn (MGI:MGI:109635)
Organism: Mus musculus
Type: Gene Ontology causal activity model

Annotated activities:
- Wrn has 3'-5' exonuclease activity [direct assay: PMID 10871373]
- Wrn has DNA helicase activity [sequence orthology: GO_REF:0000008]
- Wrn has exonuclease activity [sequence orthology: GO_REF:0000008]
- Wrn acts causally upstream of or within replicative senescence (occurs in fibroblast) [mutant phenotype: PMID 10757812]
- Wrn acts causally upstream of or within cellular response to starvation [sequence orthology: PMID 11420665]
- Wrn acts causally upstream of or within regulation of growth rate [mutant phenotype: PMID 12707040]
- Wrn acts causally upstream of or within telomere maintenance (occurs in cell; occurs in bone marrow) [genetic interaction: PMID 15235603]
- Wrn acts causally upstream of or within telomere maintenance [mutant phenotype: PMID 12707040]
- Wrn acts causally upstream of or within DNA replication (occurs in inner cell mass; occurs in epiblast cell) [mutant phenotype: PMID 9789047]
- Wrn acts causally upstream of or within telomere maintenance (occurs in cell; occurs in spleen) [genetic interaction: PMID 15367665]
- Wrn acts causally upstream of or within protein localization to nucleolus [sequence orthology: PMID 11420665]
- Wrn acts causally upstream of or within determination of adult lifespan [genetic interaction: PMID 15235603]
- Wrn acts causally upstream of or within DNA metabolic process [mutant phenotype: PMID 12707040]
- Wrn acts causally upstream of or within telomere maintenance (occurs in spleen; occurs in cell) [genetic interaction: PMID 15235603]
- Wrn acts causally upstream of or within regulation of apoptotic process [sequence orthology: GO_REF:0000008]
Other statements:
- Wrn (located in not nucleolus) [direct assay: PMID 11420665]
- Wrn (located in nucleolus) [sequence orthology: GO_REF:0000008]
- Wrn (located in nucleoplasm) [direct assay: PMID 11420665]
- Wrn (located in nucleus (part of inner cell mass; part of epiblast cell)) [direct assay: PMID 9789047]
- telomere maintenance (occurs in spleen) [genetic interaction: PMID 15367665]